Pathway: coenzyme A biosynthesis
Organism: Nitratidesulfovibrio vulgaris (strain DSM 19637 / Miyazaki F) (Desulfovibrio vulgaris)

Class: Cofactor biosynthesis

Sub-pathway: CoA from (R)-pantothenate
Step 1 of 5: Type III pantothenate kinase, gene coaX (DvMF_1811), UniProt B8DMB1, EC 2.7.1.33
  (R)-pantothenate + ATP = (R)-4'-phosphopantothenate + ADP + H(+) [RHEA:16373]
  Cofactors: NH4(+), K(+)
  Location: Cytoplasm
  Evidence for the pathway: by sequence model
